Data on one enzyme class from the literature (BRENDA)
Reaction: sepiapterin + H2O = Xanthopterin-B2 + NH3
Natural substrates and products in Bombyx mori: sepiapterin + H2O -> xanthopterin-B2 + NH3 (product: normal type) [Tsusue 1977]; sepiapterin + H2O -> xanthopterin-B2 + NH3 [Tsusue 1971]
Substrates and products in Bombyx mori: sepiapterin + H2O -> xanthopterin-B2 + NH3 [Tsusue 1977, Tsusue 1967]; isosepiapterin + H2O -> ? (less effectively deaminated) [Tsusue 1971, Sawada 1998]; 2-amino-4-hydroxypteridine, 2-amino-4-hydroxy-6-methylpteridine, 2-amino-4-hydroxy-6,7-dimethylpteridine, xanthopterin, 2-amino-4-hydroxy-6-carboxylic acid are no substrates [Tsusue 1967]; sepiapterin + H2O -> xanthopterin-B2 + NH3 (product: sepialumazine) [Tsusue 1990, Sawada 1998]; 7-hydroxybiopterin, L-erythro-neopterin, L-threo-neopterin, D-erythro-neopterin, D-threo-neopterin, L-erythro-biopterin, L-threo-biopterin, D-erythro-biopterin, dihydroneopterin, dihydrobiopterin and tetrahydrobiopterin are no substrates [Sawada 1998]
Inhibitors (-) in Bombyx mori: 8-Azaguanine (competitive inhibition) [Tsusue 1977]; aminopterin [Tsusue 1977]; KF [Tsusue 1977]; methopterin (competitive inhibition) [Tsusue 1977]; p-chloromercuribenzoate (non-competitive inhibitor) [Tsusue 1977]; phenyl methyl sulfonylfluoride [Tsusue 1977]; pterin [Tsusue 1977]; Xanthopterin [Tsusue 1977, Tsusue 1967]; 2,4-Dihydroxypteridine (0.2 mM, 15% inhibition) [Tsusue 1971]; 2-Amino-4-hydroxypteridine (most effective competitive inhibitor, 0.2 mM, 85% inhibition) [Tsusue 1971]; 2-amino-4-hydroxypteridine-6-carboxylic acid (0.2 mM, 26% inhibition) [Tsusue 1971]; adenine (0.2 mM, 27% inhibition) [Tsusue 1971]; aminopterin (0.2 mM, 58% inhibition) [Tsusue 1971]; biopterin (most effective inhibitor, 0.2 mM, 84% inhibition) [Tsusue 1971]; guanine (0.2 mM, 59% inhibition) [Tsusue 1971]; uric acid (0.2 mM, 9% inhibition) [Tsusue 1971]; Xanthopterin (competitive inhibitor, 0.2 mM, 61% inhibition) [Tsusue 1971]; 2-Amino-4-hydroxypteridine [Tsusue 1990]; p-chloromercuribenzoate [Tsusue 1990]
KM in Bombyx mori: 0.59 mM for sepiapterin [Tsusue 1971]
Specific activity in Bombyx mori: 2.15 µmol/min/mg [Tsusue 1971]; 178.8 µmol/min/mg [Sawada 1998]
Localisation in Bombyx mori: cytosol (granule membrane, pteridine granule in the epidermal cells) [Tsusue 1990]
Source tissue in Bombyx mori: fat body (mutant lemon) [Tsusue 1977]; integument (mutant lemon) [Tsusue 1977]; malpighian tubule [Tsusue 1977]; fat body [Tsusue 1971]; gonad [Tsusue 1971]; integument (larval integument, mutant lemon) [Tsusue 1971, Sawada 1998]; midgut [Tsusue 1971]; silk gland [Tsusue 1971]; epidermis [Tsusue 1990]
Subunits in Bombyx mori: monomer (1 * 74000, SDS-PAGE) [Sawada 1998]
Molecular weight in Bombyx mori: 70000 Da (gel filtration) [Sawada 1998]; 74000 Da (SDS-PAGE) [Sawada 1998]
pH optimum in Bombyx mori: 8 (in potassium phosphate or Tris-HCl buffer) [Tsusue 1971]; 8 [Tsusue 1990]
pH range in Bombyx mori: 6-10 [Tsusue 1967]
Storage in Bombyx mori: 3°C 15% decrease in enzyme activity after 1 month [Tsusue 1971]
Purification in Bombyx mori: mutant lemon, normal type [Tsusue 1977]

Enzyme: EC 3.5.4.24: sepiapterin deaminase.
Class: Hydrolases > Acting on carbon-nitrogen bonds, other than peptide bonds > In cyclic amidines
Protein in Bombyx mori: silkworm, normal type, mutant lemon [Tsusue 1977, Tsusue 1971, Tsusue 1967]; mutant quaill; silkworm, normal type, mutant lemon [Tsusue 1990]; studied in [Sawada 1998]

References:
[Tsusue 1977] Tsusue, M.; Mazda, T. Occurrence of sepiapterin deaminase in the normal type silkworm, Bombyx mori (1977), Experientia, 33, 854-855.
[Tsusue 1971] Tsusue, M. Studies on sepiapterin deaminase from the silkworm, Bombyx mori. Purification and some properties of the enzyme (1971), J. Biochem., 69, 781-788.
[Tsusue 1967] Tsusue, M. Occurrence of sepiapterin deaminase in the silkworm, Bombyx mori (1967), Experientia, 23, 116-117.
[Tsusue 1990] Tsusue, M.; Kuroda, S.; Sawada, H. Localization of sepiapterin deaminase and pteridines in the granules in epidermal cells of the silkworm, Bombyx mori (1990), Pteridines, 2, 175-182.
[Sawada 1998] Sawada, H.; Kanekatsu, M.; Nakagoshi, M.; Dohke, K.; Iino, T.; Takikawa, S.I. Purification and characterization of sepiapterin deaminase from the silkworm, Bombyx mori (1998), Pteridines, 9, 18-21.